Regulon: DAL80 regulon
Species: Saccharomyces cerevisiae S288c
Database: YEASTRACT+
Systematic name: YKR034W
Product: Dal80p
Targets: 200 genes: 60 with DNA binding evidence, 148 with expression evidence, 8 with both
Sign: positive means that the factor raises the gene's expression

EMSA (direct evidence; Rai 1999, PMID 10488154). Strain S288c. Condition: YPD medium; mid-log phase. Genes bound (1):
DAL7

Chip-on-chip (direct evidence; Harbison 2004, PMID 15343339). Strain S288c. Genes bound (15):
TYR1, MATALPHA2, MATALPHA1, YCR041W, CSE4, YMR086C-A, PDL32, YRF1-6, NTG2, NGL1, YBL113C, YBL112C, YBL111C, YBL109W, MUM2

Chip-on-chip (direct evidence; Harbison 2004, PMID 15343339). Strain S288c. Condition: YPD + Rapamycin. Genes bound (25):
ADH7, YCX1, OCA6, DOS2, TVP23, PRP3, YDR543C, YDR544C, YRF1-1, YER189W, YRF1-2, YGR073C, PRP38, MSR1, LIN1, REC104, SRL2, MRPL4, PET111, YNL338W, YNL337W, YOR318C, HSH49, TFB2, IAI11

Chip-on-chip (direct evidence; Harbison 2004, PMID 15343339). Strain S288c. Condition: YPD medium; mid-log phase. Genes bound (12):
KNH1, YDR042C, ARO1, FAR1, SIP3, FOL1, IFM1, CMR2, ARF3, MED4, MAK16, POP8

ChIP (direct evidence; Georis 2009, PMID 19380492). Strain S288c. Condition: Exponential-phase cells cultivated in synthetic growth medium containing 0.1% proline as nitrogen source. Genes bound (1):
GAT1

ChIP (direct evidence; Cardillo 2012, PMID 22282516). Strain S288c. Condition: Minimal Media + GABA. Genes bound (2):
UGA4, UGA1

ChIP (direct evidence; Levi 2012, PMID 22525679). Strain S288c. Condition: Exponential phase cells cultivated in minimal growth medium containing acetate and GABA. Genes bound (1):
UGA4

ChIP (direct evidence; Palavecino-Ruiz 2017, PMID 29058647). Strain 23344c. Condition: Cells expressing HA-Dal80  were grown on proline without GABA vs incubated with 0.1 mM GABA for 30 min. ChIPs assays were carried out using antibodies against the HA epitope. Genes bound (1):
UGA2

EMSA (direct evidence; Cunningham 1994, PMID 8045902). Strain S288c. Condition: in vitro. Genes bound (1):
UGA4

EMSA (direct evidence; Cunningham 1993, PMID 8376332). Strain S288c. Genes bound (2):
DUR12, DAL7

EMSA (direct evidence; Cunningham 1993, PMID 8376332). Strain S288c. Condition: in vitro. Genes bound (3):
UGA4, CAN1, DAL3

Microarray analysis - wt vs TF mutant (indirect evidence; Cox 1999, PMID 10392447). Strain TCY1. Condition: Wickerham's minimal medium with 0,6% glucose and 0,1% of proline. Genes negatively regulated (15):
UGA4, CAN1, GAT1, MEP1, DUR3, DAL1, DAL4, DAL2, DCG1, DAL7, DAL3, CPS1, GZF3, DAL5, GAP1

Northern blot - wt vs TF mutant (indirect evidence; Cox 1999, PMID 10392447). Strain TCY1. Condition: Wickerham's minimal medium with 0,6% glucose and 0,1% of proline. Genes negatively regulated (4):
VSB1, YHI9, BAT2, GDH3

lacZ - wt vs TF mutant (indirect evidence; Garcia 2000, PMID 10713424). Strain S288c. Condition: Minimal proline medium 2 (MPM2 -in 1 l it contained 0.7 g MgSO4W7H2O, 1 g KH2PO4, 0.4 g CaCl2.2H20, 0.5 g NaCl, 1 g K2SO4, 10.5 g citric acidWH2O, 10 ml vitamin solution (250 mg D-biotin, 100 mg thiamineWHCl, 1 g myo-inositol, 200 mg calcium pantothenate and 100 mg pyridoxineWHCl per liter) and 1 ml of trace metal solution (10 mg H3BO3, 1 mg CuSO4W5H2O, 2 mg KI, 4 mg Na2MoO4W2H2O, 14 mg ZnSO4W7H2O. Genes negatively regulated (1):
UGA4

Northern blot - wt vs TF mutant (indirect evidence; Oliveira 2003, PMID 12489124). Strain P40-1B. Condition: Cells grown in YNBGlu medium with 0.2% proline as the sole nitrogen source. Genes negatively regulated (1):
ASP3-1

Northern blot - wt vs TF mutant (indirect evidence; Oliveira 2003, PMID 12489124). Strain P40-1B. Condition: Nitrogen starvation; exponential cells grown in YNBGlu medium containing 0.9% ammonium sulphate as the sole nitrogen source washed and incubated in a 3% glucose solution for 2 h. Genes negatively regulated (1):
ASP3-1

Northern blot - wt vs TF mutant (indirect evidence; Oliveira 2003, PMID 12489124). Strain FY1679-28C. Condition: Nitrogen starvation; exponential cells grown in YNBGlu medium containing 0.9% ammonium sulphate or 0.2% proline as the sole nitrogen source washed and incubated in a 3% glucose solution for 2 h. Genes negatively regulated (1):
ASP3-1

Northern blot WT vs TF deletion mutant (indirect evidence; Oliveira 2003, PMID 12489124). Strain FY1679-28C. Condition: Cells grown in YNBGlu medium with 0.2% proline as the sole nitrogen source. Genes negatively regulated (1):
ASP3-1

RT-PCR - wt vs TF mutant (indirect evidence; Georis 2009, PMID 19104072). Strain FV080. Condition: YNB-glutamine medium treated with rapamycin (0.2 microg/ml) for 30 min. Genes negatively regulated (1):
DAL5

RT-PCR - wt vs TF mutant (indirect evidence; Georis 2009, PMID 19380492). Strain S288c. Condition: Exponential-phase cells cultivated in synthetic growth medium containing 0.1% proline as nitrogen source. Genes negatively regulated (1):
UGA4

Northern blot - wt vs TF mutant (indirect evidence; Cunningham 1991, PMID 1944286). Strain TCY20. Condition: Minimal glucose proline medium. Genes negatively regulated (5):
DUR12, UGA1, DAL7, DAL5, CAR1

Northern blot - wt vs TF mutant (indirect evidence; Cunningham 1991, PMID 1944286). Strain TCY20. Condition: Minimal glucose proline medium. Genes positively regulated (1):
GDH1

Microarray analysis - WT vs TF Deletion (indirect evidence; Reimand 2010, PMID 20385592). Strain BY4741; S288C; R1158. Condition: Standard YPD conditions Dataset ewxtracted from The Longhorn Array Database (LAD). Transcription factor gene deletion. Genes negatively regulated (27):
PHO5, PHO89, SPS22, AGP1, PMP1, PHM6, UTP5, PHO8, VTC1, RPN14, MRP13, SPL2, PHO12, ABF1, RPS0B, EMP46, DCN1, ATG39, TAD3, MSS1, ARG80, RCE1, YOR333C, NSL1, PHO11,
LOH1, YCL074W

Microarray analysis - wt vs TF mutant (indirect evidence; Deed 2011, PMID 21246356). Strain S288c. Condition: wine fermentation exponential phase. Genes positively regulated (8):
PHO3, PET18, ARO10, ARO9, GZF3, THI73, STE4, THI21

Microarray analysis - wt vs TF mutant (indirect evidence; Deed 2011, PMID 21246356). Strain S288c. Condition: wine fermentation exponential phase. Genes negatively regulated (18):
UGA4, MGT1, HPA3, BIM1, YAT2, GLE2, DUR3, DAL1, DAL4, DAL2, DCG1, DAL7, DAL3, DAL5, GAP1, PUT1, MEP2, MCH5

Enzyme activity - wt vs TF mutant (indirect evidence; Vissers 1989, PMID 2653828). Strain SIGMA1278b. Condition: Medium + GABA. Genes negatively regulated (1):
UGA4

GFP - wt vs TF mutant (indirect evidence; Milias-Argeitis 2016, PMID 26967983). Strain S288c. Condition: Gln+Rap shift. Genes negatively regulated (1):
DAL80

lacZ - wt vs TF mutant (indirect evidence; Palavecino-Ruiz 2017, PMID 29058647). Strain 23344c. Condition: Minimal medium containing a 0.17% Difco yeast nitrogen base (YNB without amino acids and ammonium sulphate), 2% glucose and 10mM proline. Genes negatively regulated (1):
UGA4

lacZ - wt vs TF mutant (indirect evidence; Palavecino-Ruiz 2017, PMID 29058647). Strain 23344c. Condition: Minimal medium (0.17% Difco yeast nitrogen base,  2% glucose and 10mM proline) after incubation with 0.1mM GABA during 1h . Genes negatively regulated (1):
UGA4

lacZ - wt vs TF mutant (indirect evidence; Palavecino-Ruiz 2017, PMID 29058647). Strain 23344c. Condition: wt and DELTAdal80 cells carrying the Yep-357-UGA4-lacZ plasmid were grown on 10mM proline and/or not incubated with 0.1mM GABA for 60 min. Genes negatively regulated (1):
UGA4

lacZ - wt vs TF mutant (indirect evidence; Palavecino-Ruiz 2017, PMID 29058647). Strain 23344c. Condition: wt and DELTAgzf3DELTAdal80 cells carrying the Yep-357-UGA4-lacZ plasmid were grown on 10mM proline and/or not incubated with 0.1mM GABA for 60 min. Genes negatively regulated (1):
UGA4

lacZ - wt vs TF mutant (indirect evidence; Palavecino-Ruiz 2017, PMID 29058647). Strain 23344c. Condition: wt and DELTAdal80DELTAleu3 cells carrying the Yep-357-UGA4-lacZ plasmid were grown on 10mM proline and/or not incubated with 0.1mM GABA for 60 min. Genes negatively regulated (1):
UGA4

lacZ - wt vs TF mutant (indirect evidence; Palavecino-Ruiz 2017, PMID 29058647). Strain 23344c. Condition: wt and DELTAgzf3DELTAdal80DELTAleu3 cells carrying the Yep-357-UGA4-lacZ plasmid were grown on 10mM proline and/or not incubated with 0.1mM GABA for 60 min. Genes negatively regulated (1):
UGA4

RT-PCR - wt vs TF mutant (indirect evidence; Palavecino-Ruiz 2017, PMID 29058647). Strain 23344c. Condition: Cells expressing HA-Dal80  were grown on proline without GABA vs incubated with 0.1 mM GABA for 30 min. ChIPs assays were carried out using antibodies against the HA epitope. Genes regulated, sign not stated (2):
UGA4, UGA1

Barseq after FACS after mRNA FISH (BFF) (indirect evidence; Miller 2018, PMID 29782489). Strain FY4. Condition: 400 microM glutamine added to a culture of yeast cells growing in minimal media containing 800microM proline as a sole nitrogen source. Genes negatively regulated (1):
GAP1

Barseq after FACS after mRNA FISH (BFF) (indirect evidence; Miller 2018, PMID 29782489). Strain FY4. Condition: culture of yeast cells growing in minimal media containing 800microM proline as a sole nitrogen source. Genes negatively regulated (1):
GAP1

RT-PCR - wt vs. TF double mutant (indirect evidence; Sato 2021, PMID 33624780). Strain X2180-1B. Condition: YPD medium. Genes negatively regulated (1):
GAP1

Northern blot - wt vs TF mutant (indirect evidence; Yoo 1985, PMID 3915539). Strain S288c. Condition: proline medium with 0,25mM Oxalurate. Genes negatively regulated (3):
DAL2, DAL7, DAL3

lacZ - wt vs TF mutant (indirect evidence; Talibi 1995, PMID 7899074). Strain S288c. Condition: minimal proline medium (0,1% proline). Genes negatively regulated (1):
UGA4

lacZ - wt vs TF mutant (indirect evidence; Talibi 1995, PMID 7899074). Strain S288c. Condition: minimal proline medium (0,1% proline) + 0,1% GABA. Genes negatively regulated (1):
UGA1

lacZ - wt vs TF mutant (indirect evidence; André 1995, PMID 7899075). Strain S288c. Condition: proline (0,1%) as the sole source of nitrogen (minimal medium). Genes negatively regulated (2):
UGA4, DAL80

Northern blot - wt vs TF mutant (indirect evidence; Daugherty 1993, PMID 8416910). Strain SIGMA1278b. Condition: Wickerham's minimal medium + proline. Genes negatively regulated (7):
CAN1, UGA1, PUT2, DAL4, GAP1, PUT1, PUT4

Northern blot - wt vs TF mutant (indirect evidence; Coffman 1996, PMID 8622686). Strain TCY1. Condition: Wickerham's minimal medium + proline. Genes negatively regulated (1):
GAT1

lacZ - wt vs TF mutant (indirect evidence; Coffman 1997, PMID 9171383). Strain TCY1. Condition: Minimal medium + proline. Genes positively regulated (2):
UGA4, DAL3

Northern blot - wt vs TF overexpression (indirect evidence; Coffman 1997, PMID 9171383). Strain TCY1. Condition: Minimal medium + proline. Genes positively regulated (3):
UGA4, DAL3, GZF3

Northern blot - wt vs TF mutant (indirect evidence; Coffman 1997, PMID 9287023). Strain TCY1. Condition: Minimal medium + proline. Genes positively regulated (1):
PEP4

Microarray analysis - WT vs TF Deletion (indirect evidence; Reimand 2010, PMID 20385592). Strain BY4741; S288C; R1158. Condition: Standard YPD conditions Dataset ewxtracted from The Longhorn Array Database (LAD). Transcription factor gene deletion. Genes positively regulated (79):
YAL064W-B, OPY1, TYR1, SMP1, YBR225W, GPX2, RRT2, YCR099C, PRM7, RTK1, MRPL35, RAD23, SMB1, YCK3, YGL072C, MRH4, PYC1, SPT6, PAU12, RRM3, YCK1, CRP1, YIL059C, PRI1, KRE9,
IRC9, GPI14, BAT2, VPH2, YJU3, ANR2, HIF1, COX19, MLO50, NRS1, ICT1, SEN2, YLR177W, TOS4, LCB5, CDC73, MAG2, PAU4, GTR1, PEX12, YMR027W, ARP9, LAF1, RNH1, ABZ2,
YMR290W-A, HXT14, MRPS18, YNL234W, MIC27, OCA1, APP1, ABZ1, DBP6, SHR5, PET127, WHI2, UBP2, MCA1, NPT1, PRO2, MSC6, PAU22, MIY2, PRM4, RGL1, SWI1, HAT1, SEC8, MAY24,
YPR172W, MRX18, PEP8, RTT101
